A compound

Properties:
  Formula: C36H46O14
  Exact mass: 702.2888
  Mol weight: 702.74

Classification:
  Lipids > ST  Sterol lipids > ST01 Sterols > ST0116 Withanolides and derivatives
  Phytochemical compounds > Terpenoids > Triterpenoids (C30) > Others

The compound described above: Taccalonolide A
KEGG compound C08635

Cross-references:
  CAS: 108885-68-3
  PubChem: 10828
  LIPIDMAPS: LMST01160016
  KNApSAcK: C00003756
  NIKKAJI: J1.934.836I
